KRT82 (Homo sapiens): relations recorded in Comparative Toxicogenomics Database

KRT82 is affected by Butylparaben [PMID 17121429]; benzo[a]pyrene [PMID 22316170]; methotrexate [PMID 17400583]; methylparaben [PMID 17121429]; valproic acid [PMID 29154799].